SLC3A2 (solute carrier family 3 member 2)
Homo sapiens, PhosphoSitePlus regulatory sites

Protein type: Membrane protein, integral; Transporter
UniProt: P08195

Modified sites with a known effect (5):
- S406 phosphorylation: LLTSSYLsDSGSTGE | process: cell adhesion, altered | note: enhances cell- cell interactions | PMID 19065266
- S408 phosphorylation: TSSYLSDsGSTGEHT | process: cell adhesion, altered | note: enhances cell- cell interactions | PMID 19065266
- S410 phosphorylation: SYLSDSGsTGEHTKS | process: cell adhesion, altered | note: enhances cell- cell interactions | PMID 19065266
- S527 phosphorylation: LSLFRRLsDQRSKER | process: cell adhesion, altered | note: enhances cell- cell interactions | PMID 19065266
- S531 phosphorylation: RRLSDQRsKERSLLH | process: cell adhesion, altered | note: enhances cell- cell interactions | PMID 19065266
